Transcriptome responses in alfalfa associated with tolerance to intensive animal grazing
Transcriptome responses in alfalfa associated with tolerance to intensive animal grazing. Junjie Wang, et al. Sci Rep. 2016;6:19438. PMC4725929, F3

The pathway model was obtained from KEGG Pathway. (a) Identification of grazing responsive genes in the tolerant population. Green boxes surrounding EC identifiers represent genes with greater transcript abundance in the ungrazed versus grazed tolerant plants. Red boxes identify genes with transcripts that were more abundant in the grazed versus ungrazed tolerant plants. Boxes with mixed colors indicate both under-expression and over-expression of different transcripts of the same gene. Seventeen genes were consistently suppressed, while eight genes exhibited variable expression. Results suggest a strong suppression of this pathway in response to grazing. (b) Identification of 21 grazing responsive genes from (a) that were differentially expressed between tolerant and intolerant plants, both grazed. Green boxes identify genes with greater transcript abundance in the tolerant versus intolerant plants. Red boxes identify genes with greater transcript abundance in the intolerant versus tolerant plants. Boxes with mixed colors are as described above. Three and five genes were more abundantly expressed in the grazed tolerant and intolerant populations, respectively. Thirteen other genes possessed different homologous transcripts whose abundance varied between the tolerant in tolerant plants. Results suggest that expression of grazing responsive genes was highly variable between tolerant and intolerant plants, both of which were grazed.
